# Alanine--tRNA ligase, cytoplasmic (AARS, UniProt P49588)

Organism: Homo sapiens
Cofactors: Zinc (II) ion
EC: 6.1.1.7

## Function
Catalyzes the attachment of alanine to tRNA(Ala) in a two-step reaction: alanine is first activated by ATP to form Ala-AMP and then transferred to the acceptor end of tRNA(Ala). Also edits incorrectly charged tRNA(Ala) via its editing domain.

## Reactions catalysed
Adenosine triphosphate + L-Alanine + tRNA(Ala) => Adenosine monophosphate + Pyrophosphate + L-Alanyl-tRNA(Ala)